Relations of Homo sapiens DIMT1 in Comparative Toxicogenomics Database, through Pathway Commons
This database curates links between chemicals and genes. Its gene-to-gene pairs are inferred by rule, often only because both genes are linked to the same chemical, so the cited papers may not show a direct effect.

DIMT1 has its expression controlled by TP53 [PMID 15016801].
DIMT1 is affected by (-)-epigallocatechin 3-gallate [PMID 22079256]; 17beta-estradiol [PMID 31614463]; 2,3,7,8-tetrachlorodibenzodioxine [PMID 22298810]; 2-methylcholine [PMID 21179406]; 5-fluorouracil; Resveratrol [PMID 23557933]; aflatoxin B1 [PMID 27153756]; all-trans-retinoic acid [PMID 33167477]; aristolochic acid A [PMID 33212167]; bisphenol A [PMID 25047013, 30903817]; cobalt dichloride [PMID 19320972]; cyclosporin A [PMID 25562108]; disodium selenite [PMID 18175754]; doxorubicin [PMID 29803840]; ethyl methanesulfonate [PMID 23649840]; formaldehyde [PMID 23649840]; hydrogen peroxide [PMID 20044591]; ivermectin [PMID 32959892]; methyl methanesulfonate [PMID 23649840]; ozone [PMID 35430440]; potassium chromate [PMID 22079256]; potassium dichromate [PMID 23718831]; quercetin [PMID 21632981]; ribonucleotide; sodium arsenite [PMID 22714537, 28589171].
DIMT1 is affected by temozolomide [PMID 31758290]; tert-butyl hydroperoxide [PMID 15336504]; urethane [PMID 28818685].